Reaction class: C1b-C1b:O7a+*-*+S1a:C1c-C1c
KEGG reaction class RC02821 (atom-type changes at the reaction centre, the different atoms and the matched atoms)

Substrate-product pairs:
- L-Cysteine / O-Acetyl-L-serine

Reactions:
- O-Acetyl-L-serine + Hydrogen sulfide <=> L-Cysteine + Acetate (R00897)
- O-Acetyl-L-serine + Thiosulfate + Thioredoxin + H+ <=> L-Cysteine + Sulfite + Thioredoxin disulfide + Acetate (R04859)

Pathways:
- Cysteine and methionine metabolism (rn00270)
- Sulfur metabolism (rn00920)
- Metabolic pathways (rn01100)
- Biosynthesis of secondary metabolites (rn01110)
- Microbial metabolism in diverse environments (rn01120)
- Carbon metabolism (rn01200)
- Biosynthesis of amino acids (rn01230)

Orthologs:
- cysteine synthase [EC:2.5.1.47] (K01738)
- O-acetylhomoserine (thiol)-lyase [EC:2.5.1.49] (K01740)
- cysteine synthase / O-phosphoserine sulfhydrylase / cystathionine beta-synthase [EC:2.5.1.47 2.5.1.65 4.2.1.22] (K10150)
- L-3-cyanoalanine synthase/ cysteine synthase [EC:2.5.1.47 4.4.1.9] (K13034)
- O-acetylhomoserine/O-acetylserine sulfhydrylase [EC:2.5.1.49 2.5.1.47] (K17069)
